Cholesterol, HDL
Mus musculus, Comparative Toxicogenomics Database, MeSH D008076

Interactions in context:
- ABCA1 protein promotes the reaction [anacetrapib results in increased export of Cholesterol, HDL] (PMID 20448206)
- ABCA1 protein promotes the reaction [Niacin results in increased export of Cholesterol, HDL] (PMID 20448206)
- ABCG1 protein promotes the reaction [anacetrapib results in increased export of Cholesterol, HDL] (PMID 20448206)
- ABCG1 protein promotes the reaction [Niacin results in increased export of Cholesterol, HDL] (PMID 20448206)
- APOA1 protein inhibits the reaction [Lipopolysaccharides results in decreased abundance of Cholesterol, HDL] (PMID 20972769)
- APOA1 protein results in increased abundance of Cholesterol, HDL (PMID 20972769)
- [[Air Pollutants results in increased abundance of Particulate Matter] promotes the reaction [APOE protein affects the susceptibility to Dietary Fats]] which affects the abundance of Cholesterol, HDL (PMID 34673409)
- [APOE gene mutant form affects the susceptibility to Folic Acid] which results in increased abundance of Cholesterol, HDL analog (PMID 17118406)
- [APOE gene mutant form results in increased susceptibility to Dietary Fats] which results in decreased abundance of Cholesterol, HDL (PMID 32853627)
- N-butyloxycarbonyl-methionyl-aspartyl-glycyl-cysteinyl-glutamyl-leucine inhibits the reaction [[[Air Pollutants results in increased abundance of Particulate Matter] promotes the reaction [APOE protein affects the susceptibility to Dietary Fats]] which affects the abundance of Cholesterol, HDL] (PMID 34673409)
- [Niacin results in decreased expression of and results in decreased activity of CERT1 protein] which results in increased abundance of Cholesterol, HDL (PMID 18669886)
- HCAR2 protein results in decreased abundance of Cholesterol, HDL (PMID 20655299)
- Dietary Fats promotes the reaction [NR1H4 gene mutant form results in increased abundance of Cholesterol, HDL] (PMID 22540009)
- NR1H4 gene mutant form results in increased abundance of Cholesterol, HDL (PMID 22540009)
- Fenofibrate inhibits the reaction [SCARB1 protein results in increased export of Cholesterol, HDL] (PMID 17533223)
- SCARB1 protein results in increased export of Cholesterol, HDL (PMID 17533223)
- SDZ HDL 376 analog inhibits the reaction [SCARB1 protein results in increased export of Cholesterol, HDL] (PMID 17533223)
- SDZ HDL 376 inhibits the reaction [SCARB1 protein results in increased export of Cholesterol, HDL] (PMID 17533223)

Effects on cell and tissue processes:
- 5-(3-methoxy-5-(4-methoxystyryl)phenoxy)-2,2-dimethylpentanoic acid analog inhibits the reaction [[Dietary Fats results in decreased cholesterol homeostasis] which results in decreased abundance of Cholesterol, HDL], in Serum (PMID 30745416)
- 5-(3-methoxy-5-(4-methoxystyryl)phenoxy)-2,2-dimethylpentanoic acid analog inhibits the reaction [[[Methionine deficiency co-treated with Choline deficiency] results in decreased cholesterol homeostasis] which results in decreased abundance of Cholesterol, HDL], in Serum (PMID 30745416)
- [bisphenol A affects cholesterol homeostasis] which results in increased abundance of Cholesterol, HDL, in Serum (PMID 35341816)
- [[Choline deficiency co-treated with Amino Acids co-treated with Dietary Fats] results in decreased cholesterol homeostasis] which results in decreased abundance of Cholesterol, HDL, in Serum (PMID 32579995)
- [Dietary Fats results in decreased cholesterol homeostasis] which results in decreased abundance of Cholesterol, HDL, in Serum (PMID 30745416)
- [enilconazole results in decreased cholesterol homeostasis] which results in decreased abundance of Cholesterol, HDL, in Serum (PMID 30853599)
- Metformin inhibits the reaction [[Olanzapine results in decreased cholesterol homeostasis] which results in decreased abundance of Cholesterol, HDL], in Serum (PMID 32652086)
- [[Methionine deficiency co-treated with Choline deficiency] results in decreased cholesterol homeostasis] which results in decreased abundance of Cholesterol, HDL, in Serum (PMID 30745416)
- [MIR222 mRNA results in decreased cholesterol homeostasis] which results in decreased abundance of Cholesterol, HDL, in Blood (PMID 34862716)
- [Olanzapine results in decreased cholesterol homeostasis] which results in decreased abundance of Cholesterol, HDL, in Serum (PMID 32652086)
- [Particulate Matter results in decreased cholesterol homeostasis] which results in decreased abundance of Cholesterol, HDL, in Blood (PMID 27128347)
- [1,3-dichloro-2-propanol affects cholesterol metabolic process] which results in decreased abundance of Cholesterol, HDL, in Serum (PMID 30092300)
- [4-hydroxyphenyl 4-isopropoxyphenylsulfone affects cholesterol metabolic process] which results in decreased abundance of Cholesterol, HDL, in Serum (PMID 39298647)
- Acrylamide inhibits the reaction [[Streptozocin affects cholesterol metabolic process] which results in increased abundance of Cholesterol, HDL], in Serum (PMID 34896238)
- APOE protein affects the reaction [[Methylmercury Compounds affects cholesterol metabolic process] which results in increased abundance of Cholesterol, HDL], in Serum (PMID 34670124)
- [[APOE protein affects the susceptibility to Dietary Fats] which affects cholesterol metabolic process] which affects the abundance of Cholesterol, HDL, in Serum (PMID 34426332)
- [A protein affects cholesterol metabolic process] which results in increased abundance of Cholesterol, HDL, in Serum (PMID 37769864)
- [Arsenic affects cholesterol metabolic process] which results in decreased abundance of Cholesterol, HDL, in Liver (PMID 39317010)
- [astaxanthine affects cholesterol metabolic process] which results in increased abundance of Cholesterol, HDL, in Serum (PMID 33132140)
- [bisphenol A affects cholesterol metabolic process] which results in decreased abundance of Cholesterol, HDL, in Serum (PMID 37701206)
- [Cadmium Chloride affects cholesterol metabolic process] which results in decreased abundance of Cholesterol, HDL, in Serum (PMID 30375035)
- Chenodeoxycholic Acid inhibits the reaction [[tris(chloroethyl)phosphate affects cholesterol metabolic process] which results in decreased abundance of Cholesterol, HDL], in Liver (PMID 35780845)
- [[Cholesterol, Dietary co-treated with Dietary Fats] affects cholesterol metabolic process] which results in increased abundance of Cholesterol, HDL, in Serum (PMID 32923658)
- Curcumin inhibits the reaction [[bisphenol A affects cholesterol metabolic process] which results in decreased abundance of Cholesterol, HDL], in Serum (PMID 37701206)
- [cyhalothrin affects cholesterol metabolic process] which results in increased abundance of Cholesterol, HDL, in Liver (PMID 36529352)
- [Dietary Fats affects cholesterol metabolic process] which results in decreased abundance of Cholesterol, HDL, in Plasma (PMID 33421258, 34902249, 37952698)
- [Dietary Fats affects cholesterol metabolic process] which results in decreased abundance of Cholesterol, HDL, in Serum (PMID 34426332, 35679966, 36592823)
- [Dietary Fats affects cholesterol metabolic process] which results in decreased abundance of Cholesterol, HDL, in Liver (PMID 36592823)
- [Dietary Fats affects cholesterol metabolic process] which results in increased abundance of Cholesterol, HDL, in Serum (PMID 31408376, 33070067, 39265716)
- [[Dietary Fats co-treated with Streptozocin] affects cholesterol metabolic process] which results in decreased abundance of Cholesterol, HDL, in Serum (PMID 33359794)
- [[Dietary Sucrose co-treated with Dietary Fats] results in increased cholesterol metabolic process] which results in increased abundance of Cholesterol, HDL, in Serum (PMID 39084266)
- [Diethylhexyl Phthalate affects cholesterol metabolic process] which results in decreased abundance of Cholesterol, HDL, in Serum (PMID 33484791)
- Diethylhexyl Phthalate promotes the reaction [[[Streptozocin co-treated with Dietary Fats] affects cholesterol metabolic process] which results in decreased abundance of Cholesterol, HDL], in Serum (PMID 33484791)
- epigallocatechin gallate inhibits the reaction [[1,3-dichloro-2-propanol affects cholesterol metabolic process] which results in decreased abundance of Cholesterol, HDL], in Serum (PMID 30092300)
- [Estradiol affects cholesterol metabolic process] which results in decreased abundance of Cholesterol, HDL, in Serum (PMID 39298647)
- Fenofibrate inhibits the reaction [[tyloxapol affects cholesterol metabolic process] which results in decreased abundance of Cholesterol, HDL], in Serum (PMID 37076581)
- ferulic acid inhibits the reaction [[tyloxapol affects cholesterol metabolic process] which results in decreased abundance of Cholesterol, HDL], in Serum (PMID 37076581)
- ginsenoside Rg3 inhibits the reaction [[[Streptozocin co-treated with Dietary Fats] affects cholesterol metabolic process] which results in decreased abundance of Cholesterol, HDL], in Serum (PMID 39579577)
- ginsenoside Rh4 inhibits the reaction [[[Dietary Fats co-treated with Streptozocin] affects cholesterol metabolic process] which results in decreased abundance of Cholesterol, HDL], in Serum (PMID 33359794)
- [[LDLR protein affects the susceptibility to bisphenol A] which affects cholesterol metabolic process] which affects the abundance of Cholesterol, HDL, in Aorta (PMID 31842455)
- [LEP protein affects cholesterol metabolic process] which affects the abundance of Cholesterol, HDL, in Serum (PMID 39265716)
- [LEPR protein affects cholesterol metabolic process] which affects the abundance of Cholesterol, HDL, in Serum (PMID 39265716)
- [LEPR protein affects cholesterol metabolic process] which affects the expression of Cholesterol, HDL, in Serum (PMID 36880193)
- [Mercuric Chloride affects cholesterol metabolic process] which results in increased abundance of Cholesterol, HDL, in Liver (PMID 37172713)
- Metformin inhibits the reaction [[Dietary Fats affects cholesterol metabolic process] which results in decreased abundance of Cholesterol, HDL], in Serum (PMID 36592823)
- Metformin inhibits the reaction [[Dietary Fats affects cholesterol metabolic process] which results in decreased abundance of Cholesterol, HDL], in Liver (PMID 36592823)
- Metformin inhibits the reaction [[[Streptozocin co-treated with Dietary Fats] affects cholesterol metabolic process] which results in decreased abundance of Cholesterol, HDL], in Serum (PMID 37337224)
- [[Methionine deficiency co-treated with Choline deficiency] affects cholesterol metabolic process] which results in decreased abundance of Cholesterol, HDL, in Serum (PMID 37023836)
- [Methylcholanthrene affects cholesterol metabolic process] which affects the abundance of Cholesterol, HDL, in Serum (PMID 35487396)
- [Methylmercury Compounds affects cholesterol metabolic process] which results in increased abundance of Cholesterol, HDL, in Serum (PMID 34670124)
- naringenin inhibits the reaction [[tyloxapol affects cholesterol metabolic process] which results in decreased abundance of Cholesterol, HDL], in Serum (PMID 37076581)
- [Nicotine affects cholesterol metabolic process] which results in decreased abundance of Cholesterol, HDL, in Serum (PMID 36720419)
- omaveloxolone analog promotes the reaction [[[Streptozocin co-treated with Dietary Fats] affects cholesterol metabolic process] which results in increased abundance of Cholesterol, HDL], in Serum (PMID 32410268)
- propamocarb affects the reaction [[[APOE protein affects the susceptibility to Dietary Fats] which affects cholesterol metabolic process] which affects the abundance of Cholesterol, HDL], in Serum (PMID 34426332)
- qidan inhibits the reaction [[Dietary Fats affects cholesterol metabolic process] which results in decreased abundance of Cholesterol, HDL], in Serum (PMID 36592823)
- qidan inhibits the reaction [[Dietary Fats affects cholesterol metabolic process] which results in decreased abundance of Cholesterol, HDL], in Liver (PMID 36592823)
- scutellarin inhibits the reaction [[[Streptozocin co-treated with Dietary Fats] affects cholesterol metabolic process] which results in decreased abundance of Cholesterol, HDL], in Serum (PMID 34610774)
- [Silicon affects cholesterol metabolic process] which results in decreased abundance of Cholesterol, HDL, in Serum (PMID 34252510)
- [SR 48692 affects cholesterol metabolic process] which results in decreased abundance of Cholesterol, HDL, in Plasma (PMID 37952698)
- SR 48692 inhibits the reaction [[Dietary Fats affects cholesterol metabolic process] which results in decreased abundance of Cholesterol, HDL], in Plasma (PMID 37952698)
- [Streptozocin affects cholesterol metabolic process] which results in increased abundance of Cholesterol, HDL, in Serum (PMID 34896238)
- [[Streptozocin co-treated with Dietary Fats] affects cholesterol metabolic process] which results in decreased abundance of Cholesterol, HDL, in Serum (PMID 33484791, 34610774, 37337224)
- [[Streptozocin co-treated with Dietary Fats] affects cholesterol metabolic process] which results in increased abundance of Cholesterol, HDL, in Serum (PMID 32410268, 39265716)
- swietenine affects the reaction [[LEPR protein affects cholesterol metabolic process] which affects the expression of Cholesterol, HDL], in Serum (PMID 36880193)
- Thioctic Acid promotes the reaction [[Silicon affects cholesterol metabolic process] which results in decreased abundance of Cholesterol, HDL], in Serum (PMID 34252510)
- tianhuang inhibits the reaction [[[Streptozocin co-treated with Dietary Fats] affects cholesterol metabolic process] which results in decreased abundance of Cholesterol, HDL], in Serum (PMID 37337224)
- trelagliptin inhibits the reaction [[Dietary Fats affects cholesterol metabolic process] which results in increased abundance of Cholesterol, HDL], in Plasma (PMID 33421258)
- [tris(chloroethyl)phosphate affects cholesterol metabolic process] which results in decreased abundance of Cholesterol, HDL, in Liver (PMID 35780845)
- [tyloxapol affects cholesterol metabolic process] which results in decreased abundance of Cholesterol, HDL, in Serum (PMID 37076581)
- [Dietary Fats affects cholesterol transport] which results in decreased abundance of Cholesterol, HDL, in Serum (PMID 35390440)
- tectorigenin inhibits the reaction [[Dietary Fats affects cholesterol transport] which results in decreased abundance of Cholesterol, HDL], in Serum (PMID 35390440)
- [4-(2-(2-chloro-4-((5-cyclopropyl-3-(2,6-dichlorophenyl)-4-isoxazolyl)methoxy)phenyl)cyclopropyl)benzoic acid results in increased lipid homeostasis] which results in decreased abundance of Cholesterol, HDL, in Plasma (PMID 22918042)
- [4-(((6-((5-cyclopropyl-3-(2,6-dichlorophenyl)-4-isoxazolyl)methoxy)-2-(trifluoromethyl)-3-pyridinyl)methylamino)methyl)benzoic acid results in increased lipid homeostasis] which results in decreased abundance of Cholesterol, HDL, in Plasma (PMID 22918042)
- [Maneb results in decreased lipid homeostasis] which results in decreased abundance of Cholesterol, HDL, in Plasma (PMID 26210702)
- [WAY-362450 results in increased lipid homeostasis] which results in decreased abundance of Cholesterol, HDL, in Plasma (PMID 22918042)
- [alisol B 23-acetate affects lipoprotein biosynthetic process] which results in increased abundance of Cholesterol, HDL, in Serum (PMID 35523117)
- [bisphenol A affects lipoprotein metabolic process] which results in decreased abundance of Cholesterol, HDL, in Serum (PMID 32540565)
- [alisol B 23-acetate results in increased positive regulation of cholesterol biosynthetic process] which results in increased abundance of Cholesterol, HDL, in Plasma (PMID 33234731)
- [alisol B 23-acetate affects regulation of cholesterol biosynthetic process] which results in increased abundance of Cholesterol, HDL, in Liver, Blood (PMID 32739470)
- 2-chloro-5-nitrobenzanilide inhibits the reaction [gypenoside LXXV affects the reaction [[LEPR gene mutant form affects regulation of cholesterol metabolic process] which results in increased abundance of Cholesterol, HDL]], in Serum (PMID 35192202)
- gypenoside LXXV affects the reaction [[LEPR gene mutant form affects regulation of cholesterol metabolic process] which results in increased abundance of Cholesterol, HDL], in Serum (PMID 35192202)
